# AT3G60580 regulon

Organism: Arabidopsis thaliana
Source: AGRIS AtRegNet

Targets (1):
- LAC17 (AT5G60020), laccase 17: direct, Taylor-Teeples et al. 2014, PMID 25533953

Regulator gene: C2H2-like zinc finger protein
